Organism: Drosophila melanogaster

Ligands in cell-cell communication lists:
- DIP-eta: listed by FlyPhoneDB2; other; high rank; annotation
- DIP-iota: listed by FlyPhoneDB2; other; high rank; annotation
- DIP-kappa: listed by FlyPhoneDB2; other; high rank; annotation
- DIP-theta: listed by FlyPhoneDB2; other; high rank; annotation

Receptor: dpr2